N4BP2L1 (Homo sapiens): relations recorded in Comparative Toxicogenomics Database
Gene-to-gene relations here were derived automatically, often by joining two papers through a shared chemical. They need not mean that one gene acts on the other.

N4BP2L1 has its expression controlled by NOG [PMID 27188386]; PIK3CA [PMID 20453058]; PPARA [PMID 19710929].
N4BP2L1 is affected by 17beta-estradiol [PMID 31614463]; 5-aza-2'-deoxycytidine [PMID 23300844]; 8-Br-cAMP [PMID 22079614]; Arsenic [PMID 25304211]; Arsenic Trioxide [PMID 15761015]; Lactic Acid [PMID 30851411]; Licochalcone B [PMID 33647349]; S-(1,2-dichlorovinyl)-L-cysteine [PMID 35811015]; acrylamide [PMID 32763439]; aflatoxin B1 [PMID 21641981]; all-trans-retinoic acid [PMID 15894607, 33167477]; aristolochic acid A [PMID 33212167]; avobenzone [PMID 31016361]; benzo[a]pyrene [PMID 19770486, 22316170, 27901495]; cisplatin [PMID 23300844, 27392435]; clothianidin [PMID 31626844]; copper(II) sulfate [PMID 19549813]; coumestrol [PMID 19167446]; dicrotophos [PMID 28302478]; dorsomorphin [PMID 27188386]; entinostat [PMID 26272509, 27188386]; ethyl methanesulfonate [PMID 23649840]; fenofibrate [PMID 25572481]; formaldehyde [PMID 23649840, 27905399]; hydroquinone [PMID 31256213].
N4BP2L1 is affected by lipopolysaccharide [PMID 35811015]; methyl methanesulfonate [PMID 23649840]; methylmercury chloride [PMID 27188386]; nickel atom [PMID 24768652, 25583101]; niclosamide [PMID 36318118]; pirinixic acid [PMID 19710929]; quercetin [PMID 21632981]; silicon dioxide [PMID 23806026, 25351596]; trichostatin A [PMID 24935251]; tunicamycin [PMID 22378314]; urethane [PMID 28818685]; valproic acid [PMID 21427059, 23179753, 24383497, 24935251, 25979313, 26272509 and 2 more]; zoledronic acid [PMID 20977926].